# Fructose-bisphosphate aldolase (UniProt A4UCT0, HMDBP10661)

Organism: Homo sapiens
Type: enzyme
General function: Involved in fructose-bisphosphate aldolase activity
Specific function: D-fructose 1,6-bisphosphate = glycerone phosphate + D-glyceraldehyde 3-phosphate
Domains: Glycolytic (PF00274)

## Associated metabolites
Fructose 1,6-bisphosphate

## Gene Ontology
Function: aldehyde-lyase activity; fructose-bisphosphate aldolase activity; catalytic activity; lyase activity; carbon-carbon lyase activity
Process: metabolic process; alcohol metabolic process; glycolysis; glucose catabolic process; small molecule metabolic process; glucose metabolic process; hexose metabolic process; monosaccharide metabolic process